Curated chemical-gene interactions, Comparative Toxicogenomics Database
Organism: Mus musculus

The compound results in decreased expression of mRNA:
- Col1a1 (PMID 18458672)
- Col1a2 (PMID 11874485)

The compound results in increased expression of mRNA:
- Hpse (PMID 18458672)

The compound results in increased expression of mRNA alternative form:
- Vegfa (PMID 18458672)

Interactions in context:
- the compound inhibits the reaction [TGFB1 protein results in increased expression of COL1A2 mRNA] (PMID 11874485)
- [the compound co-treated with VEGFA protein alternative form] results in increased expression of HPSE mRNA (PMID 18458672)
- the compound inhibits the reaction [TGFB1 protein results in increased phosphorylation of and results in increased activity of SMAD3 protein] (PMID 11874485)

Compound: halofuginone (MeSH C010176)
